Protein: NPM1 (nucleophosmin 1)
Species: Homo sapiens
Database: PhosphoSitePlus regulatory sites
Protein type: Nucleolus; Oncoprotein; RNA-binding; Translation
UniProt: P06748

Modified sites with a known effect (20):
- S4 phosphorylation: ____MEDsMDMDMSP | function: molecular association, regulation; intracellular localization | process: cell cycle regulation; cytoskeletal reorganization | protein binding: GABARAPL1 (induced) | PMID 15190079; 20352051; 30453269; 37999976
- S10 phosphorylation: DSMDMDMsPLRPQNY | function: molecular association, regulation; intracellular localization; phosphorylation | process: cell cycle regulation | protein binding: CDC25C (induced); GABARAPL1 (induced) | note: mutation of S10/S70 to alanine increases CDK1 Y15 phosphorylation;  mutation of S10/70 to glutamate decreases Cdc25C S216 phosphorylation | PMID 19933706; 37999976
- S48 phosphorylation: QLSLRTVsLGAGAKD | domain Nucleoplasmin | function: protein degradation; molecular association, regulation; intracellular localization; enzymatic activity, inhibited; protein conformation | process: signaling pathway regulation | protein binding: NPM1 (effect not reported) | note: regulates NPM1 oligomerization;  induces cellular resistance to IR;  inhibits MDM2 activity;   induces p53 stability;  regulates ARF localization and stability | PMID 25071014
- Y67 phosphorylation: VEAEAMNyEGSPIKV | domain Nucleoplasmin | function: protein conformation | protein binding: NPM1 (disrupted) | note: destabilizes oligomers | PMID 25490769
- S70 phosphorylation: EAMNYEGsPIKVTLA | domain Nucleoplasmin | function: protein stabilization; molecular association, regulation; intracellular localization; phosphorylation | process: cell cycle regulation | protein binding: CDC25C (induced); ARF1 (induced) | note: mutation of S10/S70 to alanine increases CDK1 Y15 phosphorylation; increase ARF protein stabilization;  mutation of S10/70 to glutamate decreases Cdc25C S216 phosphorylation | PMID 19933706; 23851489
- S88 phosphorylation: MSVQPTVsLGGFEIT | domain Nucleoplasmin | function: protein stabilization; molecular association, regulation | protein binding: ARF1 (induced) | note: increase ARF protein stabilization | PMID 23851489
- S125 phosphorylation: AVEEDAEsEDEEEED | function: molecular association, regulation; intracellular localization; phosphorylation | process: cell cycle regulation; carcinogenesis, induced; cell motility, induced; cell growth, induced; apoptosis, inhibited; transcription, induced; signaling pathway regulation | other binding: Other (induced) | note: induces binding to HIV1 TAT ; induces ERK phosphorylation and NFKB translocation thus inducing ERK/NF-K? signaling | PMID 24857377; 30453269; 32606971; 36563749
- T199 phosphorylation: VKKSIRDtPAKNAQK | function: protein degradation; acetylation; molecular association, regulation; ubiquitination; intracellular localization; activity, inhibited | process: cell cycle regulation; carcinogenesis, induced; transcription, inhibited | protein binding: MDM2 (disrupted) | other binding: RNA (disrupted) | PMID 12058066; 18165222; 20333249; 20713529; 24998852; 26993766; 30453269; 32076484; 32092641
- K212 acetylation: QKSNQNGkDSKPSST | function: molecular association, regulation; intracellular localization | process: transcription, altered | protein binding: H3 (induced) | note: K212/215/229/230/257/267/292R  mutant | PMID 19581289
- K215 acetylation: NQNGKDSkPSSTPRS | function: molecular association, regulation; intracellular localization | process: transcription, altered | protein binding: H3 (induced) | note: K212/215/229/230/257/267/292R  mutant | PMID 19581289
- T219 phosphorylation: KDSKPSStPRSKGQE | function: molecular association, regulation | other binding: RNA (disrupted) | PMID 12058066
- K229 acetylation: SKGQESFkKQEKTPK | function: molecular association, regulation; intracellular localization | process: transcription, altered | protein binding: H3 (induced) | note: K212/215/229/230/257/267/292R  mutant | PMID 19581289
- K230 sumoylation: KGQESFKkQEKTPKT | function: molecular association, regulation | process: apoptosis, inhibited; transcription, induced | protein binding: Rb (induced) | note: promotes cell survival.; wild-type B23 slightly diminished DNA degradation | PMID 17535915
- K230 acetylation: KGQESFKkQEKTPKT | function: molecular association, regulation; intracellular localization | process: transcription, altered | protein binding: H3 (induced) | note: K212/215/229/230/257/267/292R  mutant | PMID 19581289
- T234 phosphorylation: SFKKQEKtPKTPKGP | function: molecular association, regulation; intracellular localization | process: cell cycle regulation; cell motility, induced; cell growth, induced; cytoskeletal reorganization | protein binding: ROCK2 (induced) | other binding: RNA (disrupted) | note: stress fiber formation was enhanced,  invasion and migration of HCC cells | PMID 11278991; 12058066; 14670079; 26536659; 26993766; 30453269
- T237 phosphorylation: KQEKTPKtPKGPSSV | function: molecular association, regulation; intracellular localization | process: cell cycle regulation; cell motility, induced; cell growth, induced; cytoskeletal reorganization | protein binding: ROCK2 (induced) | other binding: RNA (disrupted) | note: stress fiber formation was enhanced,  invasion and migration of HCC cells | PMID 12058066; 14670079; 26536659; 26993766; 30453269
- K257 acetylation: KMQASIEkGGSLPKV | domain NPM1-C | function: molecular association, regulation; intracellular localization | process: transcription, altered | protein binding: H3 (induced) | note: K212/215/229/230/257/267/292R  mutant | PMID 19581289
- K263 sumoylation: EKGGSLPkVEAKFIN | domain NPM1-C | function: protein stabilization; molecular association, regulation; intracellular localization | process: apoptosis, inhibited; transcription, induced | protein binding: Akt2 (disrupted); Rb (induced) | note: localize to the centrosomes; in absense of growth factors;  promotes cell survival.; wild-type B23 slightly diminished DNA degradation | PMID 17535915; 18931307
- K267 acetylation: SLPKVEAkFINYVKN | domain NPM1-C | function: molecular association, regulation; intracellular localization | process: transcription, altered | protein binding: H3 (induced) | note: K212/215/229/230/257/267/292R  mutant | PMID 19581289
- K292 acetylation: QDLWQWRkSL_____ | domain NPM1-C | function: molecular association, regulation; intracellular localization | process: transcription, altered | protein binding: H3 (induced) | note: K212/215/229/230/257/267/292R  mutant | PMID 19581289
